MNXR152361: [peptide]-glycine,ascorbate:oxygen oxidoreductase (2-hydroxylating)

Reaction: 2 monodehydro-L-ascorbate radical (MNXM1106976) + [Peptide]-(2S)-2-hydroxyglycine (MNXM728972) + H2O (WATER) = 2 L-ascorbate (MNXM727871) + O2 (MNXM735438) + [Peptide]-glycine (MNXM739070)
Mass and charge balanced.
Compounds:
- monodehydro-L-ascorbate radical (MNXM1106976; chebi:59513), C6H6O6, charge -1, SMILES [O]C1=C([O-])C(=O)O[C@@H]1[C@@H](O)CO
- [Peptide]-(2S)-2-hydroxyglycine (MNXM728972; keggC:C03303), C6H9N3O5*2, charge 0, SMILES [*][C@H](N)C(=O)N[C@@H]([*])C(=O)N[C@H](O)C(=O)O
- H2O (WATER; mnx:WATER), H2O, charge 0, SMILES [H]O[H]
- L-ascorbate (MNXM727871; chebi:38290), C6H7O6, charge -1, SMILES O=C1O[C@H]([C@@H](O)CO)C([O-])=C1O
- O2 (MNXM735438; chebi:15379), O2, charge 0, SMILES O=O
- [Peptide]-glycine (MNXM739070; keggC:C02303), C6H9N3O4*2, charge 0, SMILES [*][C@H](N)C(=O)N[C@@H]([*])C(=O)NCC(=O)O
EC numbers: 1.14.17.3 (peptidylglycine monooxygenase)

The same reaction in each source database:
- KEGG R03912 ([peptide]-glycine,ascorbate:oxygen oxidoreductase (2-hydroxylating)): [Peptide]-glycine + 2 Ascorbate + Oxygen <=> [Peptide]-(2S)-2-hydroxyglycine + 2 Monodehydroascorbate + H2O
